GNB1
Organism: Homo sapiens
Protein name: Guanine nucleotide-binding protein G(I)/G(S)/G(T) subunit beta-1

Receptors in cell-cell communication lists:
- GRM7 (Metabotropic glutamate receptor 7): listed by Cellinker (via LIANA)